Reaction: 1-PHOSPHATIDYL-1D-MYO-INOSITOL-35-BISPH + H2O = 1-PHOSPHATIDYL-1D-MYO-INOSITOL-5-PHOSPHA + phosphate
Mass and charge balanced.

The same reaction in each source database:
- ModelSEED: H2O + 1-PHOSPHATIDYL-1D-MYO-INOSITOL-35-BISPH = Phosphate + 1-PHOSPHATIDYL-1D-MYO-INOSITOL-5-PHOSPHA

Names: RXN-10958.c; phosphatidylinositol-3,5-bisphosphate 3-phosphatase
EC numbers: 3.1.3.-; 3.1.3.95 (phosphatidylinositol-3,5-bisphosphate 3-phosphatase)
Source identifiers: ModelSEED rxn21260
MetaNetX MNXR175875
